Reaction: H2O + Sialyl-alpha-(2,3)-lactose <-> Lactose + 2-Deoxy-2,3-dehydro-N-acetylneuraminic acid (SABIO-RK)
MetaNetX Reaction: MNXR131741

Streptococcus pneumoniae: exo-alpha-sialidase (EC 3.2.1.18). Source: Three Streptococcus pneumoniae sialidases: three different products (PMID 21244006).
  - H2O + Sialyl-alpha-(2,3)-lactose => Lactose + 2-Deoxy-2,3-dehydro-N-acetylneuraminic acid; rate law Ping Pong; recombinant; pH 7, 22 °C; Km(Sialyl-alpha-(2,3)-lactose) 0.00108 ± 0.00035 M, kcat 0.3133 ± 0.05167 s^-1